CREBBP-SMAD3 heterohexamer
Homo sapiens, CORUM

The results suggest that Ski negatively regulates TGF-beta signaling by replacing CBP in R-Smad complexes.

Synonyms: CREBBP-SMAD3 hexameric complex
Functions: regulation of DNA-templated transcription; transforming growth factor beta receptor signaling pathway; regulation of RNA biosynthetic process
Cell line: in vitro
Purification: isothermal titration calorimetry; molecular sieving
Reference: PMID 17283070

Subunits (2):
- CREBBP (CREB binding lysine acetyltransferase): CREB-binding protein; 3 copies
- SMAD3 (SMAD family member 3): Mothers against decapentaplegic homolog 3; 3 copies
